Possible Homo sapiens genes, matched automatically to the figure's text: CCL5, TLR5, IL5, IL2, CASP8, IRF7, STAT3, JAK2, TLR7, CASP1, LITAF, GATA3

Caption: Putative pathway showing regulatory relationships of key genes to NFκB activation transcriptionally regulated by NLRC5. Ingenuity Pathway Analysis revealed seven genes (pink fill) which were significantly upregulated after NLRC5 KD macrophages were infected with LPAIV H5N2 and are indicative of activation of the NFκB gene response. The dashed lines represent an indirect relationship, and a solid black or pink line represents a direct relationship. The solid white molecules are the intermediate factors which take part in activation of NFκB and were also observed to be upregulated.
Paper: NLRC5 Serves as a Pro-viral Factor During Influenza Virus Infection in Chicken Macrophages. Shubhada K. Chothe, et al. Front Cell Infect Microbiol. 2020;10:230. PMC7248199, F7
Pathway figure: Putative pathway showing regulatory relationships of key genes to NFKB activation transcriptionally regulated by NLRC5
